Caption: Kynurenine pathway, the main route of tryptophan catabolism ().
Paper: The Gut Microbiota, Kynurenine Pathway, and Immune System Interaction in the Development of Brain Cancer. Mona Dehhaghi, et al. Front Cell Dev Biol. 2020;8:562812. PMC7710763, F2
Pathway figure: Kynurenine pathway, the main route of tryptophan catabolism ()
